Organism: Salmonella paratyphi A (strain AKU_12601)

Member: S-adenosylmethionine:tRNA ribosyltransferase-isomerase, gene queA (SSPA2162), UniProt B5BDC9, EC 2.4.99.17
  7-aminomethyl-7-carbaguanosine(34) in tRNA + S-adenosyl-L-methionine = epoxyqueuosine(34) in tRNA + adenine + L-methionine + 2 H(+) [RHEA:32155]
  Location: Cytoplasm
  Evidence for the pathway: by sequence model
Member: NADPH-dependent 7-cyano-7-deazaguanine reductase, gene queF (SSPA2637), UniProt B5BF23, EC 1.7.1.13
  7-aminomethyl-7-carbaguanine + 2 NADP(+) = 7-cyano-7-carbaguanine + 2 NADPH + 3 H(+) [RHEA:13409]
  Location: Cytoplasm
  Function: Catalyzes the NADPH-dependent reduction of 7-cyano-7-deazaguanine (preQ0) to 7-aminomethyl-7-deazaguanine (preQ1).
  Evidence for the pathway: by sequence model
Member: Queuine tRNA-ribosyltransferase, gene tgt (SSPA2161), UniProt B5BDC8, EC 2.4.2.29
  7-aminomethyl-7-carbaguanine + guanosine(34) in tRNA = 7-aminomethyl-7-carbaguanosine(34) in tRNA + guanine [RHEA:24104]
  Cofactors: Zn(2+)
  Evidence for the pathway: by sequence model

Pathway: tRNA-queuosine biosynthesis (trna modification) in Salmonella paratyphi A (strain AKU_12601).
